ModelSEED biochemistry: compounds

Farnesoyl-CoA (cpd01387): formula C36H54N7O17P3S, charge -4, mass 982.0; SMILES CC(C)=CCC/C(C)=C/CC/C(C)=C/C(=O)SCCNC(=O)CCNC(=O)[C@H](O)C(C)(C)COP(=O)([O-])OP(=O)([O-])OC[C@H]1O[C@@H](n2cnc3c(N)ncnc32)[C@H](O)[C@@H]1OP(=O)([O-])[O-]; InChIKey JJFLTPJLELNRAZ-HKVUSDLYSA-J; synonyms 3,7,11-trimethyldodeca-2,6,10-trienoyl-CoA; farnesoyl-coenzyme A; KEGG C02030; MetaCyc CPD-22644
Hydroxyindole (cpd01392): formula C8H7NO, charge 0, mass 133.0; SMILES Oc1cccc2[nH]ccc12; InChIKey NLMQHXUGJIAKTH-UHFFFAOYSA-N; synonyms 4-Hydroxyindole; 4-hydroxyindole; KEGG C02040; MetaCyc CPD-21648
Prostanoic acid (cpd01403): formula C20H37O2, charge -1, mass 309.0; SMILES CCCCCCCC[C@H]1CCC[C@@H]1CCCCCCC(=O)[O-]; InChIKey WGJJROVFWIXTPA-OALUTQOASA-M; KEGG C02064
Aminourea (cpd01408): formula CH5N3O, charge 0, mass 75.0; SMILES NNC(N)=O; InChIKey DUIOPKIIICUYRZ-UHFFFAOYSA-N; synonyms Carbamoylhydrazine; Hydrazinecarboxamide; Semicarbazide; semicarbazide; KEGG C02077; MetaCyc SEMICARBAZIDE
Spectinomycin (cpd01409): formula C14H25N2O7, charge 1, mass 334.0; SMILES CN[C@H]1[C@@H](O)[C@@H]([NH2+]C)[C@H](O)[C@H]2O[C@@H]3O[C@H](C)CC(=O)[C@]3(O)O[C@H]12; InChIKey UNFWWIHTNXNPBV-WXKVUWSESA-O; KEGG C02078; ChEBI 146260; BiGG Sptmyn; reaction: ATP + H+ + Spectinomycin => PPi + 3''-Adenylylspectinomycin (rxn10886)
Staurosporine (cpd01410): formula C28H27N4O3, charge 1, mass 467.0; SMILES C[NH2+][C@@H]1C[C@H]2O[C@@](C)([C@@H]1OC)n1c3ccccc3c3c4c(c5c6ccccc6n2c5c31)C(=O)NC4; InChIKey HKSZLNNOFSGOKW-FYTWVXJKSA-O; synonyms (5S,6R,7R,9R)-6-methoxy-5-methyl-7-methylazaniumyl-6,7,8,9,15,16-hexahydro-5H,14H-5,9-epoxy-4b,9a,15-triazadibenzo[b,h]cyclonona[1,2,3,4-jkl]cyclopenta[e]-as-indacen-14-one; (5S,6R,7R,9R)-6-methoxy-N,5-dimethyl-14-oxo-6,7,8,9,15,16-hexahydro-5H,14H-5,9-epoxy-4b,9a,15-triazadibenzo[b,h]cyclonona[1,2,3,4-jkl]cyclopenta[e]-as-indacen-7-aminium; AM-2282; STP; STS; staurosporinium cation; KEGG C02079; MetaCyc STAUROSPORINE; ChEBI 57491; reaction: S-Adenosyl-L-methionine + 3'-Demethylstaurosporine <=> S-Adenosyl-homocysteine + H+ + Staurosporine (rxn04010)
Streptonigrin (cpd01412): formula C25H21N4O8, charge -1, mass 505.0; SMILES COc1ccc(-c2c(C)c(C(=O)[O-])nc(-c3ccc4c(n3)C(=O)C(=N)C(OC)C4=O)c2N)c(O)c1OC; InChIKey BQZQKSOJYNWBLR-UHFFFAOYSA-M; KEGG C02081
Tos-Arg-CH2Cl (cpd01416): formula C13H22ClN4O2S, charge 1, mass 333.0; SMILES Cc1ccc(S(=O)(=O)N[C@H](CCl)CCC[NH+]=C(N)N)cc1; InChIKey KSANPNINIDIXQR-NSHDSACASA-O; KEGG C02087
TPCK (cpd01417): formula C17H18ClNO3S, charge 0, mass 351.0; SMILES Cc1ccc(S(=O)(=O)N[C@@H](Cc2ccccc2)C(=O)CCl)cc1; InChIKey MQUQNUAYKLCRME-INIZCTEOSA-N; synonyms N-P-tosyl-L-phenylalanyl chloromethyl ketone; N-P-tosyl-L-phenylalaninechloromethyl ketone; N-Tosyl-L-phenylalanyl chloromethyl ketone; Tos-Phe-CH2Cl; KEGG C02088; MetaCyc CPD-6301
(S)-Mevalonate (cpd01425): formula C6H11O4, charge -1, mass 147.0; SMILES CC(O)(CCO)CC(=O)[O-]; InChIKey KJTLQQUUPVSXIM-LURJTMIESA-M; synonyms (S)-3,5-Dihydroxy-3-methylvaleric acid; (S)-3,5-dihydroxy-3-methylvaleric acid; (S)-Mevalonic acid; (S)-mevalonic acid; KEGG C02104; MetaCyc CPD-350
1,2-Campholide (cpd01429): formula C10H16O2, charge 0, mass 168.0; SMILES CC12CCC(CC(=O)O1)C2(C)C; InChIKey AXRMSBLBSHJLGO-UHFFFAOYSA-N; KEGG C02108
2-Oxophytanate (cpd01434): formula C20H37O3, charge -1, mass 325.0; SMILES CC(C)CCC[C@@H](C)CCC[C@@H](C)CCC[C@H](C)C(=O)C(=O)[O-]; InChIKey CQJGVSCAFSXDSB-KURKYZTESA-M; synonyms 2-Oxophytanic acid; KEGG C02117; MetaCyc 2-OXYPHYTANATE; reaction: O2 + L-2-Hydroxyphytanate => H2O2 + 2-Oxophytanate (rxn04949)
3-Propylmalate (cpd01436): formula C7H10O5, charge -2, mass 174.0; SMILES CCCC(C(=O)[O-])[C@H](O)C(=O)[O-]; InChIKey LOLHYFQEDPGSHZ-AKGZTFGVSA-L; KEGG C02123; MetaCyc CPD-52; reaction: CoA + H+ + 3-Propylmalate <=> H2O + Glyoxalate + Pentanoyl-CoA (rxn02178)
5-Oxohexanoate (cpd01440): formula C6H9O3, charge -1, mass 129.0; SMILES CC(=O)CCCC(=O)[O-]; InChIKey MGTZCLMLSSAXLD-UHFFFAOYSA-M; synonyms 4-Acetylbutyric acid; 4-acetylbutyrate; 5-Oxohexanoic acid; 5-ketocaproate; 5-ketohexanoate; delta-ketocaproate; delta-oxocaproate; gamma-acetylbutyrate; KEGG C02129; MetaCyc 5-OXOHEXANOATE; ChEBI 12154; reaction: H2O + Dihydroresorcinol => 5-Oxohexanoate (rxn02298)
Acetylagmatine (cpd01442): formula C7H17N4O, charge 1, mass 173.0; SMILES CC(=O)NCCCC[NH+]=C(N)N; InChIKey JMACEDIUUMWDIC-UHFFFAOYSA-O; KEGG C02131
Aromatic amine (cpd01446): formula C6H7N, charge 0, mass 93.0
Boc-Asn-OPhNO2 (cpd01448): formula C15H19N3O7, charge 0, mass 353.0; SMILES CC(C)(C)OC(=O)N[C@@H](CC(N)=O)C(=O)Oc1ccc([N+](=O)[O-])cc1; InChIKey IAPXDJMULQXGDD-NSHDSACASA-N; KEGG C02138
D-Ribosyl-base (cpd01452): formula C5H9O4R, charge 0, mass 134.0; SMILES *[C@@H]1O[C@H](CO)[C@@H](O)[C@H]1O; synonyms D-Ribosyl-base1; D-Ribosyl-base2; KEGG C02142
Formylpyruvate (cpd01455): formula C4H3O4, charge -1, mass 115.0; SMILES O=CCC(=O)C(=O)[O-]; InChIKey YEZSWHPLZBZVLH-UHFFFAOYSA-M; KEGG C02150
Hydroxysteroid (cpd01460): formula C19H32O2, charge 0, mass 292.0; SMILES CC12CCC3C(CCC4CC(O)CCC43C)C1CC(O)C2; InChIKey KVUXYQHEESDGIJ-UHFFFAOYSA-N; KEGG C02159
Isomaltotriose (cpd01461): formula C18H32O16, charge 0, mass 504.0; SMILES OC[C@H]1O[C@H](OC[C@H]2O[C@H](OC[C@H]3OC(O)[C@H](O)[C@@H](O)[C@@H]3O)[C@H](O)[C@@H](O)[C@@H]2O)[C@H](O)[C@@H](O)[C@@H]1O; InChIKey FBJQEBRMDXPWNX-FYHZSNTMSA-N; KEGG C02160
Mefenamic acid (cpd01467): formula C15H14NO2, charge -1, mass 240.0; SMILES Cc1cccc(Nc2ccccc2C(=O)[O-])c1C; InChIKey HYYBABOKPJLUIN-UHFFFAOYSA-M; synonyms 2-[(2,3-dimethylphenyl)amino]benzoic acid; CI-473; CN 35355; CN-35355; INF 3355; INF-3355; N-(2,3-xylyl)-2-aminobenzoic acid; N-2,3-xylylanthranilic acid; KEGG C02168; MetaCyc CPD-25178
Mononucleotide (cpd01469): formula C5H8O7PR, charge -2, mass 213.0; SMILES *[C@@H]1O[C@H](COP(=O)([O-])[O-])[C@@H](O)[C@H]1O; KEGG C02171; reaction: H2O + Dinucleotide <=> 2 H+ + 2 Mononucleotide (rxn05763)
N-Acetylisatin (cpd01470): formula C10H7NO3, charge 0, mass 189.0; SMILES CC(=O)N1C(=O)C(=O)c2ccccc21; InChIKey LPGDEHBASRKTDG-UHFFFAOYSA-N; synonyms 1-Acetyl-indole-2,3-dione; 1-Acetylisatin; 1-acetyl-1H-indole-2,3-dione; Acetylisatin; KEGG C02172; MetaCyc N-ACETYLISATIN; ChEBI 16050; reaction: O2 + H+ + Acetylindoxyl => H2O + N-Acetylisatin (rxn02732)
Phenoxyacetate (cpd01472): formula C8H7O3, charge -1, mass 151.0; SMILES O=C([O-])COc1ccccc1; InChIKey LCPDWSOZIOUXRV-UHFFFAOYSA-M; synonyms Phenoxyacetic acid; KEGG C02181; MetaCyc CPD-10902; reaction: Phenoxyacetate + Penicillin G <=> Penicillin V + Phenylacetic acid (rxn47602)
Plastoquinal-9 (cpd01474): formula C63H98O2, charge 0, mass 886.0; KEGG C02184
Pyruvate oxime (cpd01477): formula C3H4NO3, charge -1, mass 102.0; SMILES C/C(=N/O)C(=O)[O-]; InChIKey MVGBKLTYYAYYGY-RQOWECAXSA-M; KEGG C02193; reaction: Acetone + Pyruvate oxime <=> Pyruvate + Acetoxime (rxn02691)
Steryl sulfate (cpd01478): formula C17H27O4S, charge -1, mass 327.0; SMILES O=S(=O)([O-])OC1CCC2C(CCC3C4CCCC4CCC23)C1; InChIKey ULRQJNITUNNDBO-UHFFFAOYSA-M; KEGG C02195
Testolactone (cpd01479): formula C19H24O3, charge 0, mass 300.0; SMILES C[C@]12C=CC(=O)C=C1CC[C@@H]1[C@@H]2CC[C@]2(C)OC(=O)CC[C@@H]12; InChIKey BPEWUONYVDABNZ-DZBHQSCQSA-N; KEGG C02197
Z-Phe-Phe-CHN2 (cpd01484): formula C25H28N4O, charge 1, mass 400.0; SMILES [N]=NC[C@@H](Cc1ccccc1)NC(=O)[C@H](Cc1ccccc1)[NH2+]Cc1ccccc1; InChIKey CZJUSSHSHCOVLO-RPWUZVMVSA-O; KEGG C02202
Z-Tyr-Leu-NHOH (cpd01485): formula C23H29N3O6, charge 0, mass 372.0; SMILES CC(C)C[C@@H](NC(=O)[C@H](Cc1ccc(O)cc1)NC(=O)OCc1ccccc1)C(=O)NO; InChIKey YBHTVSIBHATTHP-UXHICEINSA-N; synonyms Benzyloxycarbonyl-Tyr-Leu-NHOH; Cbz-Tyr-Leu-NHOH; KEGG C02203
beta-Alanopine (cpd01489): formula C6H10NO4, charge -1, mass 160.0; SMILES C[C@@H]([NH2+]CCC(=O)[O-])C(=O)[O-]; InChIKey OAWHMSFCLIYBHE-SCSAIBSYSA-M; synonyms (2R)-2-[(2-carboxyethyl)amino]propanoate; (2R)-2-[(2-carboxylatoethyl)ammonio]propanoate; (2R)-2-[(2-carboxylatoethyl)azaniumyl]propanoate; (R)-beta-alanopine; (R)-beta-alanopine anion; N-(D-1-Carboxyethyl)-beta-alanine; N-(D-1-carboxyethyl)-beta-alanine; KEGG C02207; MetaCyc CPD-311; ChEBI 58825; reaction: H2O + NAD + beta-Alanopine <=> NADH + Pyruvate + H+ + beta-Alanine (rxn00655)
Glutaconic acid (cpd01492): formula C5H4O4, charge -2, mass 128.0; SMILES O=C([O-])/C=C/CC(=O)[O-]; InChIKey XVOUMQNXTGKGMA-OWOJBTEDSA-L; synonyms (2E)-pent-2-enedioate; (E)-glutaconate; (E)-glutaconic acid; (E)-Glutaconate; trans-glutaconate; trans-glutaconic acid; glutaconate; trans-Glutaconate; KEGG C02214; MetaCyc GLUTACONATE; ChEBI 36460; reaction: Acetyl-CoA + Glutaconic acid <=> Acetate + Glutaconyl-1-CoA (rxn02740)
10-Oxodecanoate (cpd01494): formula C10H17O3, charge -1, mass 185.0; SMILES O=CCCCCCCCCC(=O)[O-]; InChIKey FYURGFQVSMALOD-UHFFFAOYSA-M; synonyms 10-oxodecanoic acid; 9-Formylnonanoic acid; 9-aldehydononanoate; 9-formylnonanoate; 9-formylpelargonate; omega-oxocaprate; omega-oxodecanoate; KEGG C02217; MetaCyc 10-OXODECANOATE; ChEBI 58022; reaction: NAD + 10-Hydroxydecanoate <=> NADH + H+ + 10-Oxodecanoate (rxn02742)
2-Cyanopyridine (cpd01497): formula C6H4N2, charge 0, mass 104.0; SMILES N#Cc1ccccn1; InChIKey FFNVQNRYTPFDDP-UHFFFAOYSA-N; KEGG C02221
2-Naphthylamine (cpd01503): formula C10H9N, charge 0, mass 143.0; SMILES Nc1ccc2ccccc2c1; InChIKey JBIJLHTVPXGSAM-UHFFFAOYSA-N; synonyms 2-Aminonaphthalene; 2-Naphthalenamine; 6-naphthylamine; beta-Naphthylamine; naphthalen-2-amine; KEGG C02227; MetaCyc CPD-19192
3-Methylguanine (cpd01505): formula C6H7N5O, charge 0, mass 165.0; SMILES Cn1c(N)nc(=O)c2[nH]cnc21; InChIKey XHBSBNYEHDQRCP-UHFFFAOYSA-N; synonyms 2-Amino-3,7-dihydro-3-methyl-6H-purin-6-one; 2-amino-3-methyl-3,9-dihydro-6H-purin-6-one; 3-MeG; KEGG C02230; MetaCyc CPD-13319
3-Nitroacrylate (cpd01506): formula C3H2NO4, charge -1, mass 116.0; SMILES O=C([O-])/C=C/[N+](=O)[O-]; InChIKey MBNRADMGBBUWJK-OWOJBTEDSA-M; synonyms (2E)-3-nitroacrylate; (2E)-3-nitroprop-2-enoate; 3-nitroacrylate anion; 3-nitroacrylate(1-); KEGG C02231; MetaCyc 3-NITROACRYLATE; ChEBI 58205; reaction: NADP + 3-Nitropropanoate <=> NADPH + H+ + 3-Nitroacrylate (rxn02753)
4-Cyanopyridine (cpd01509): formula C6H4N2, charge 0, mass 104.0; SMILES N#Cc1ccncc1; InChIKey GPHQHTOMRSGBNZ-UHFFFAOYSA-N; KEGG C02234
5-Oxo-D-proline (cpd01512): formula C5H6NO3, charge -1, mass 128.0; SMILES O=C1CC[C@H](C(=O)[O-])N1; InChIKey ODHCTXKNWHHXJC-GSVOUGTGSA-M; synonyms (2R)-5-oxopyrrolidine-2-carboxylate; 5-oxo-D-prolinate; 5-oxo-D-prolinate anion; 5-oxo-D-prolinate(1-); D-5-Pyrrolidone-2-carboxylic acid; D-Pyroglutamic acid; KEGG C02237; MetaCyc CPD-656; ChEBI 57948; reaction: D-Glutamate <=> H2O + 5-Oxo-D-proline (rxn01157)
5-Valerolactone (cpd01514): formula C5H8O2, charge 0, mass 100.0; SMILES O=C1CCCCO1; InChIKey OZJPLYNZGCXSJM-UHFFFAOYSA-N; synonyms delta-Valerolactone; gamma-Valerolactone; tetrahydro-2H-pyran-2-one; KEGG C02240; MetaCyc 5-VALEROLACTONE; ChEBI 16545; reaction: NADPH + O2 + H+ + Cyclopentanone => H2O + NADP + 5-Valerolactone (rxn01856)
7-Methyladenine (cpd01515): formula C6H7N5, charge 0, mass 149.0; SMILES Cn1cnc2ncnc(N)c21; InChIKey HCGHYQLFMPXSDU-UHFFFAOYSA-N; KEGG C02241; MetaCyc CPD-13320
7-Methylguanine (cpd01516): formula C6H7N5O, charge 0, mass 165.0; SMILES Cn1cnc2nc(N)[nH]c(=O)c21; InChIKey FZWGECJQACGGTI-UHFFFAOYSA-N; synonyms 2-amino-7-methyl-1,7-dihydro-6H-purin-6-one; 7-MeG; N7-methylguanine; KEGG C02242; MetaCyc CPD0-2377; reaction: H2O + an N7-methylguanine in DNA <=> H+ + 7-Methylguanine + DNA-containing-abasic-Sites (rxn57421)
8-Oxocoformycin (cpd01517): formula C11H14N4O5, charge 0, mass 283.0; SMILES O=C1C[NH+]=C[N-]c2c1ncn2[C@@H]1O[C@H](CO)[C@@H](O)[C@H]1O; InChIKey KTJBZZQXMDSXRU-PNHWDRBUSA-N; synonyms 3-(beta-D-ribofuranosyl)-6,7-dihydroimidazo[4,5-d][1,3]diazepin-4-ium; KEGG C02243; MetaCyc 8-OXOCOFORMYCIN; ChEBI 76278; reaction: NADP + Coformycin <=> NADPH + H+ + 8-Oxocoformycin (rxn02606)